Pathway figure: Survival signaling pathways related to the PI3K/Akt pathway in mouse macrophages
Paper: Akt Signaling in Macrophage Polarization, Survival, and Atherosclerosis. MacRae F. Linton, et al. Int J Mol Sci. 2019 Jun;20(11):2703. PMC6600269, F1
Candidate Homo sapiens genes, from OCR of the figure and alias matching: PDK1, PTEN, TSC2, TSC1, RHEB, BAD, BCL2

Caption: The survival signaling pathways related to the PI3K/Akt pathway in mouse macrophages. The black arrows show the direction of signaling, T-bars indicate the suppression of following signaling and dotted arrows are possible phosphorylation of IκB with release the complex into nucleus whereas the red arrows are the part of signaling we discussed in our review.
